Organism: Homo sapiens

Regulation collected from pathway and interaction resources:
Signalling regulators without a cited paper, each activates [this gene product]: RHO [Wang]
AR (Androgen receptor) regulates transcription of [this gene product] [HTRIdb; PMID 20610535]
CREB1 (Cyclic AMP-responsive element-binding protein 1) induces transcription of [this gene product] [TRRUST, DoRothEA confidence D; PMID 11593399]

Intercellular roles and location: intracellular

Target: RP1
Identifier: P56715
Protein name: Oxygen-regulated protein 1